Complex: EGFR-SNX1 complex
Species: Homo sapiens
Database: CORUM
Description: In extracts from cells overexpressing EGF receptors and the various sorting nexins, it was found that SNX1 and SNX1A were readily detected in EGF receptor immunoprecipitates. SNX2 and SNX4 were detected, but to a lesser degree, and SNX3 was undetectable. SNX1 = splice variant/isoform;
Functions: epidermal growth factor receptor binding; epidermal growth factor receptor signaling pathway
Cell line: human SNX expressed in COS7 cells
Purification: coimmunoprecipitation; western blot
Reference: PMID 9819414

Subunits (2):
- EGFR (epidermal growth factor receptor): Epidermal growth factor receptor
- SNX1 (sorting nexin 1): Sorting nexin-1
